Reaction: pyruvate [side 1] + Na(+) [side 1] = pyruvate [side 2] + Na(+) [side 2]
Mass and charge balanced. Transport between compartments.
Compounds:
- pyruvate (MNXM23; chebi:15361), C3H3O3, charge -1, SMILES CC(=O)C(=O)[O-]
- Na(+) (MNXM27; chebi:29101), Na, charge 1, SMILES [Na+]

The same reaction in each source database:
- BiGG: Sodium [chloroplast] + Pyruvate [chloroplast] = Sodium [cytosol] + Pyruvate [cytosol]
- BiGG: Sodium [cytosol] + Pyruvate [cytosol] = Sodium [extracellular] + Pyruvate [extracellular]
- BiGG: Sodium [cytosol] + Pyruvate [cytosol] = Sodium [periplasm] + Pyruvate [periplasm]
- Rhea: pyruvate(out) + Na(+)(out) = pyruvate(in) + Na(+)(in)
- SABIO-RK: Na+ [inside] + Pyruvate [inside] <=> Na+ [outside] + Pyruvate [outside]
- VMH: Sodium [extracellular] + Pyruvate [extracellular] => Pyruvate [cytosol] + Sodium [cytosol]

Names: Sodium-dependent pyruvate transporter, chloroplast; Pyruvate Transport by Smct1; Pyruvate transport via sodium symport; 15220

Source identifiers: BiGG PYRNAt_h, BiGG PYRSMCT1, BiGG PYRt4pp, Rhea 75799, SABIO-RK 15220#1, VMH PYRSMCT1
MetaNetX MNXR103387
